Ortholog: cytochrome c oxidase assembly factor 4
KEGG ortholog K18177
Symbol: COA4

[Pathways]
  Thermogenesis (map04714)

[Functional classification]
  KEGG Orthology (KO) > Brite Hierarchies > Protein families: genetic information processing > Mitochondrial biogenesis
  Mitochondrial biogenesis > Mitochondrial quality control factors > Mitochondrial respiratory chain complex assembly factors > Complex-IV assembly factors

[Genes in model organisms]
  Homo sapiens (human): COA4
  Mus musculus (house mouse): Coa4
  Drosophila melanogaster (fruit fly): CG44194
  Saccharomyces cerevisiae (budding yeast): COA4
  Arabidopsis thaliana (thale cress): AT5G18920
  Rattus norvegicus (rat): Coa4
  Danio rerio (zebrafish): coa4
  Schizosaccharomyces pombe (fission yeast): coa4
  Oryza sativa japonica (Japanese rice): 4338745

[References]
  Bestwick M et al. Analysis of Leigh syndrome mutations in the yeast SURF1 homolog reveals a new member of the cytochrome oxidase assembly factor family. Mol Cell Biol 30:4480-91 (2010) doi:10.1128/MCB.00228-10
  Charpentier AH et al. Effects of estrogen on global gene expression: identification of novel targets of estrogen action. Cancer Res 60:5977-83 (2000)
